N-acetyl-beta-D-glucosaminide (Homo sapiens): relations recorded in HumanCyc
Pathway Commons derived these pairs by rule from the database's reactions. Any PMIDs belong to those reactions, and may not test the pair.

N-acetyl-beta-D-glucosaminide is used to produce N-acetyl-beta-D-galactosaminyl-(1->4)-N-acetyl-beta-D-glucosaminyl-[protein].
N-acetyl-beta-D-glucosaminide reacts with UDP-N-acetyl-alpha-D-galactosamine(2-).